A KEGG ortholog group

[Pathways]
- Nucleocytoplasmic transport (map03013)

This ortholog is exportin-4.
KEGG ortholog K25203
Symbol: XPO4

[Genes in model organisms]
- Homo sapiens (human): XPO4
- Mus musculus (house mouse): Xpo4
- Caenorhabditis elegans (nematode): Y69A2AR.16
- Arabidopsis thaliana (thale cress): AT3G04490
- Rattus norvegicus (rat): Xpo4
- Danio rerio (zebrafish): xpo4
- Oryza sativa japonica (Japanese rice): 4348897

[Cross-references]
- GO: 0005049
- TC: 1.I.1

[References]
- Lipowsky G et al. Exportin 4: a mediator of a novel nuclear export pathway in higher eukaryotes. EMBO J 19:4362-71 (2000) PMID:10944119
